Protoheme biosynthesis in Geobacillus sp. (strain WCH70)

Class: Porphyrin-containing compound metabolism

Member: Coproheme decarboxylase, gene chdC (GWCH70_3365), UniProt C5D9S7, EC 1.3.98.5
  Fe-coproporphyrin III + 2 H2O2 + 2 H(+) => heme b + 2 CO2 + 4 H2O [RHEA:56516]
  Fe-coproporphyrin III + H2O2 + H(+) => harderoheme III + CO2 + 2 H2O [RHEA:57940]
  harderoheme III + H2O2 + H(+) => heme b + CO2 + 2 H2O [RHEA:57944]
  Cofactors: Fe-coproporphyrin III
  Evidence for the pathway: by sequence model
Member: Coproporphyrin III ferrochelatase, gene cpfC (GWCH70_0650), UniProt C5D6M6, EC 4.99.1.9
  coproporphyrin III + Fe(2+) => Fe-coproporphyrin III + 2 H(+) [RHEA:49572]
  Location: Cytoplasm
  Function: Involved in coproporphyrin-dependent heme b biosynthesis. Catalyzes the insertion of ferrous iron into coproporphyrin III to form Fe-coproporphyrin III.
  Evidence for the pathway: by sequence model
